Activation of JAK/STAT by IL-6
STAT1 is Constitutively Activated in the T/C28a2 Immortalized Juvenile Human Chondrocyte Line and Stimulated by IL-6 Plus Soluble IL-6R. Evan C Meszaros, et al. J Clin Cell Immunol. 2015 Apr;6(2):307. PMC4512305, F1

Activation of JAK/STAT by IL-6. The membrane-bound IL-6R (mIL-6R) pathway (far left), canonical IL-6/IL-6R/gp130 pathway (middle), and “non-canonical” IL-6 trans -signaling pathway (far right) is shown where IL-6 interacts with sIL-6R. The canonical IL-6/IL-6R/gp130 pathway is known to activate JAK/STAT and SAPK/MAPK signaling []. The JAK/STAT pathway activated by IL-6/IL-6R/gp130 may also activate the SAPK/MAPK pathway via a “cross-talk” mechanism (→?→) []. JAK/STAT could also be activated by IL-6 via mIL-6R in cells lacking the gp130 subunit []. Under these conditions activated STAT proteins may also initiate SAPK/MAPK signaling (↓?).

Candidate Homo sapiens genes, from OCR of the figure and alias matching: JAK3, STAT5B, STAT5A, MAPK12, RAD1, HUS1, MAPK8, MAPK11, RAD9A, STAT4, JAK2, MAPK1, TYK2, STAT6, MAPK13, STAT2, IL6, MAPK9, MAPK14, JAK1, MAPK10, MAPK3, STAT1, STAT3
